RHEA:76847: (R)-sec-butylamine + NAD(+) + H2O = butan-2-one + NH4(+) + NADH + H(+)

Left side:
- (R)-sec-butylamine [(2R)-butan-2-aminium]: CHEBI:195455; formula C4H12N, charge 1; SMILES CC[C@@H](C)[NH3+]
- NAD(+) [NAD(1−)]: CHEBI:57540; formula C21H26N7O14P2, charge -1; SMILES NC(=O)c1ccc[n+]([C@@H]2O[C@H](COP(=O)([O-])OP(=O)([O-])OC[C@H]3O[C@@H](n4cnc5c(N)ncnc54)[C@H](O)[C@@H]3O)[C@@H](O)[C@H]2O)c1
- H2O [water]: CHEBI:15377; formula H2O, charge 0; SMILES O
Right side:
- butan-2-one: CHEBI:28398; formula C4H8O, charge 0; SMILES CCC(C)=O
- NH4(+) [ammonium]: CHEBI:28938; formula H4N, charge 1; SMILES [NH4+]
- NADH [NADH(2−)]: CHEBI:57945; formula C21H27N7O14P2, charge -2; SMILES NC(=O)C1=CN([C@@H]2O[C@H](COP(=O)([O-])OP(=O)([O-])OC[C@H]3O[C@@H](n4cnc5c(N)ncnc54)[C@H](O)[C@@H]3O)[C@@H](O)[C@H]2O)C=CC1
- H(+) [hydron]: CHEBI:15378; formula H, charge 1; SMILES [H+]
Reaction SMILES (left to right): CC[C@@H](C)[NH3+].NC(=O)C1=CC=C[N+]([C@@H]2O[C@H](COP(=O)([O-])OP(=O)([O-])OC[C@H]3O[C@@H](N4C=NC5=C4N=CN=C5N)[C@H](O)[C@@H]3O)[C@@H](O)[C@H]2O)=C1.[H]O[H]>>CCC(C)=O.[H][N+]([H])([H])[H].NC(=O)C1=CN([C@@H]2O[C@H](COP(=O)([O-])OP(=O)([O-])OC[C@H]3O[C@@H](N4C=NC5=C4N=CN=C5N)[C@H](O)[C@@H]3O)[C@@H](O)[C@H]2O)C=CC1.[H+]
Status: approved, chemically balanced.
Comment: Published in: Itoh, N., Yachi, C. and Kudome, T. Determining a novel NAD+-dependent amine dehydrogenase with a broad substrate range from Streptomyces virginiae IFO 12827: purification and characterization. Journal of Molecular Catalysis B: Enzymatic 10 (2000) 281–290. DOI:10.1016/S1381-1177(00)00111-9
Specific form of: a secondary alkyl amine + NAD(+) + H2O = a ketone + NH4(+) + NADH + H(+) (RHEA:74175)

Enzymes curated in Swiss-Prot (1 proteins, 1 organisms):
- Streptomyces virginiae (Streptomyces cinnamonensis): ADK75_29445, Amine dehydrogenase (A0A0L8M630; experimental)
